1-O-(alk-1Z-enyl)-sn-glycero-3-phospho-L-serine

SwissLipids class SLM:000001342.
Abbreviation: LPS(P-)
Synonyms: Lysophosphatidylserine (P-)
Parent class: 1-O-(alk-1-enyl)-glycero-3-phospho-L-serine
Formula: C8H14NO8PR
SMILES: [NH3+][C@@H](COP([O-])(=O)OC[C@@H](COC=C/[*])O)C([O-])=O
ChEBI: CHEBI:78789
Lipid structures in the class: 18